A compound

Properties:
* Formula: C53H80O17
* Exact mass: 988.5396
* Mol weight: 989.19

The compound described above: Condurango glycoside C
KEGG compound C17769

Cross-references:
* PubChem: 163311815
